Regulon: SoxR regulon
Species: Acinetobacter baumannii AB0057
Database: RegPrecise 3
Biological process: Superoxide stress response
Effector: Paraquat
Regulator family: MerR
Regulator locus tag: AB57_1503
Regulog: SoxR - Moraxellaceae
Regulator type: Transcription factor
Regulation mode: activator (repressor)
Size: 2 genes in 1 operons
Method: comparative genomics reconstruction; positions are relative to the first gene's start codon

Regulated operons:
Operon PF01042-PF07690
  Site: ACCTCAACTTAAGTTGAGGT at -58 (score 6.8)
  PF01042 (AB57_0668): Endoribonuclease L-PSP
  PF07690 (AB57_0667): Permease of the major facilitator superfamily
